Pathway figure: Genetic alterations leading to HIF activation in GB
Paper: The Role of Hypoxia in Glioblastoma Radiotherapy Resistance. Agathe L. Chédeville, et al. Cancers (Basel). 2021 Feb;13(3):542. PMC7867045, F3
Automatic matches of the figure's words to Homo sapiens gene names (unchecked): EGF, PTEN, MDM2, EGFR

Caption: Genetic alterations leading to HIF activation in GB. Activation of the Epidermal Growth Factor Receptor (EGFR) by EGFR gene mutation (e.g., EGFRvIII) and/or amplification frequently occurs in GB cells resulting in activation of the PI3K/AKT/mTOR pathway with the subsequent accumulation of HIF-1α levels. The tumor suppressor Phosphatase and Tensin homolog (PTEN) gene is deleted in 20–40% of GBs. PTEN is the main inhibitor of the PI3K/AKT signaling pathway. Consequently, loss of PTEN will also lead to accumulation of HIF-1α via the PI3K/AKT/mTOR pathway. Loss of p53 inhibits MDM2-mediated ubiquitination of HIF-1α leading to its accumulation and increased HIF activity in GB cells.
